berberine biosynthesis

Source: MetaCyc pathway diagram

Identifier: PWY-3901

Processes:
1. O2 + (S)-reticuline => hydrogen peroxide + (S)-scoulerine + H+
   catalysed by: berberine bridge enzyme [vacuole] (inhibited by (S)-scoulerine [vacuole], jatrorrhizine [vacuole], berberine [vacuole], (S)-coreximine [vacuole], diethyldithiocarbamate [vacuole], EDTA [vacuole], o-phenanthroline [vacuole], (S)-norreticuline [vacuole]); berberine bridge enzyme
2. SAM + (S)-scoulerine => (S)-tetrahydrocolumbamine + SAH + H+
   catalysed by: (S)-scoulerine 9-O-methyltransferase; (S)-scoulerine 9-O-methyltransferase (inhibited by SAH, Cu2+); (S)-scoulerine 9-O-methyltransferase (inhibited by berberine, Cu2+, Ca2+, palmatine, p-chloromercuribenzoate, Mn2+)
3. NADPH + O2 + (S)-tetrahydrocolumbamine + H+ => 2 H2O + NADP+ + (S)-canadine
   catalysed by: CYP719A21; CYP719 (inhibited by columbamine, (S)-scoulerine); benzylisoquinoline synthase
4. (S)-canadine + 2 O2 + H+ => 2 hydrogen peroxide + berberine
   catalysed by: STOX (needs or is activated by a flavin [vesicle]) (inhibited by berberine [vesicle], Hg2+ [vesicle], dicoumarol [vesicle], acetylacetone [vesicle], Ag+ [vesicle], morin [vesicle], jatrorrhizine [vesicle], Cd2+ [vesicle], hydrogen peroxide [vesicle], (R)-norreticuline [vesicle]); COX (needs or is activated by Fe2+) (inhibited by o-phenanthroline); (S)-tetrahydroberberine oxidase
